A compound

## Properties
Formula: C6H11AuO5S
Exact mass: 391.9993
Mol weight: 392.1801

The compound described above: Aurothioglucose
KEGG compound C08193

## Comment
Same as: D00991

## Cross-references
CAS: 12192-57-3
PubChem: 10392
ChEBI: 2930
NIKKAJI: J34.142H
